Candidate Homo sapiens genes, from OCR of the figure and alias matching: C3, FH, CR1, C5, C6, C9, MASP2, C7, C2, C4B, CRP

Caption: Summary of the complement system biochemical network. Activation and propagation of the alternative pathway are shown in blue, the classical pathway is shown in yellow, and the lectin pathway in conjunction with different segments of humoral immunity is shown in magenta. The interconnection between all pathways is shown in green. The continued propagation terminates in the formation of either fC5b-9 (soluble MAC) or surface-bound MAC. LP is used as an umbrella term that equates to pattern recognition molecules, such as MBL trimers and tetramers, collectin liver 1 (CL-L1), collectin kidney 1 (CL-K1), heteromeric CL-L1/K1 known as CL-LK, ficolin-1 (M-ficolin), ficolin-2 (L-ficolin), and ficolin-3 (H-ficolin), MBL-associated serine proteases (MASPs)-1, MASP-2, MASP-3, MBL-associated proteins (MAp19 and MAp44). Complement proteins that make up the regulatory checkpoints such FH, FHL-1, and Vn are shown in red. Activated C1 (C1*) will use C1s* to cleave C4 into C4a and nascent C4b (nC4b). Similar to nC3b, nC4b can also covalently attach to nearby cells and initiate complement.
Paper: Systems Biology Modeling of the Complement System Under Immune Susceptible Pathogens. Nehemiah T. Zewde, et al. Front Phys. ;9:603704. PMC8827490, F1
Pathway figure: Systems Biology Modeling of the Complement System Under Immune Susceptible Pathogens
